Type: complex
Organism: Homo sapiens

Targets:
1. [this complex] up-regulates the activity of DAG1 by glycosylation. PMID 14699049
2. [this complex] up-regulates the activity of DGC (complex) by glycosylation. PMID 14699049

Regulator: POMT
Identifier: SIGNOR-C372
Members: POMT2, POMT1